A model for mid-day contrast sensitivity regulation
Circadian Rhythm of Contrast Sensitivity Is Regulated by a Dopamine–Neuronal PAS-Domain Protein 2–Adenylyl Cyclase 1 Signaling Pathway in Retinal Ganglion Cells. Christopher K. Hwang, et al. J Neurosci. 2013 Sep 18;33(38):14989-14997. PMC3776053, F7

A model for mid-day contrast sensitivity regulation. Dopamine, through a D4 receptor pathway, regulates the rhythmic expression of Npas2 in the GCL. NPAS2 in the retinal ganglion cells regulates the rhythmic expression of the Adcy1 gene in the GCL, which ultimately modulates daytime contrast sensitivity.

Text mining of the figure suggests these Homo sapiens genes: NPAS2, BMAL1, CLOCK, ADCY1
Text mining of the figure suggests these Mus musculus genes: Npas2, Bmal1, Clock, Adcy1
